calcidiol (Homo sapiens): relations recorded in Recon X
These relations were computed from reaction records, so a cited paper may support only one of the underlying steps.

calcidiol is produced from calciol [PMID 7690968, 7937829, 12867411, 15465040].
calcidiol is used to produce (23S)-23,25-dihydroxycalciol [PMID 11012668]; (24R)-24,25-dihydroxycalciol [PMID 8266831, 12466393, 12485911, 15358094]; calcitriol [PMID 9333115, 10518789, 11856765, 12855575, 14671156, 15208365].